# hsa-miR-3155b

Organism: Mus musculus
Source: miRTarBase
Content: experimentally tested microRNA to target interactions; genes are those of the organism named

Weak evidence from HITS-CLIP聽, PMID 24038734 (1):
- Hmox1 (heme oxygenase 1)
